TRAPPC8
Organism: Homo sapiens
Identifier: Q9Y2L5
Protein name: Trafficking protein particle complex subunit 8

Regulation collected from pathway and interaction resources:
1. AR (Androgen receptor) regulates transcription of TRAPPC8 [HTRIdb; PMID 20610535]
2. EGR1 (Early growth response protein 1) regulates transcription of TRAPPC8 [HOCOMOCO, PAZAR, DoRothEA confidence C; PMID 20690147]
3. Binding partners, no direction known: TECPR1 [SPIKE; PMID 20562859]; TRAPPC12 [HINT, Lit-BM-17; PMID 21525244, 33961781, 26186194]

Intercellular roles and location: intracellular